TNK2 (tyrosine kinase non receptor 2)
Homo sapiens, iPTMnet

Substrates (phosphorylation sites) (8):
- AKT1 (AKT serine/threonine kinase 1): Y176 (neXtProt); S473 (RLIMS-P); T308 (RLIMS-P); Y176 (RLIMS-P); Y176 (UniProt); PMID 20333297, 25678401, 22322295
- AR (androgen receptor): Y269 (UniProt); Y365 (UniProt); PMID 17045208
- BCAR1 (BCAR1 scaffold protein, Cas family member): Y165 (neXtProt); Y249 (neXtProt); Y410 (neXtProt); PMID 16247015, 17038317
- SNX9 (sorting nexin 9): Y56 (neXtProt); PMID 11773052
- TNK2 (tyrosine kinase non receptor 2): Y284 (neXtProt); Y518 (neXtProt); Y827 (neXtProt); Y859 (neXtProt); Y872 (neXtProt); Y284 (SIGNOR); Y284 (UniProt); PMID 20333297, 20623637, 20979614, 21169560, 14506255, 15308621
- WAS (WASP actin nucleation promoting factor): S277 (neXtProt); Y291 (neXtProt); PMID 16257963
- WASL (WASP like actin nucleation promoting factor): S242 (UniProt); Y256 (UniProt); PMID 16257963
- WWOX (WW domain containing oxidoreductase): Y287 (neXtProt); Y287 (UniProt); PMID 16288044
